MNXR165913: ceramide kinase

Reaction: an N-acylsphing-4-enine (MNXM1364138) + ATP (MNXM3) = ADP (MNXM40333) + an N-acylsphing-4-enine 1-phosphate (MNXM741442)
Not balanced or not checked.
EC numbers: 2.7.1.138 (ceramide kinase)

The same reaction in each source database:
- Rhea 17929: an N-acylsphing-4-enine + ATP = an N-acylsphing-4-enine 1-phosphate + ADP + H(+)
